testin
KEGG ortholog K24270
Symbol: TES

Functional classification
- KEGG Orthology (KO) > Brite Hierarchies > Protein families: signaling and cellular processes > Domain-containing proteins not elsewhere classified
- Domain-containing proteins not elsewhere classified > LIM domain-containing proteins > Testin family proteins

Genes in model organisms
- Homo sapiens (human): TES
- Mus musculus (house mouse): Tes, Tesl1
- Rattus norvegicus (rat): Tesl2, Tes
- Danio rerio (zebrafish): tes

Cross-references
- GO: 0045296

References
- Tobias ES et al. The TES gene at 7q31.1 is methylated in tumours and encodes a novel growth-suppressing LIM domain protein. Oncogene 20:2844-53 (2001) PMID:11420696
